3 reactions in ModelSEED biochemistry, ordered through shared intermediates.

1. unnamed reaction (rxn42764): L-Tyrosine + D-Ribulose5-phosphate => H2O + Phosphate + Formaldehyde + H+ + Acetol + (2S)-3-(4-hydroxyphenyl)-2-isocyanopropanoate. EC 4.1.99.24
2. unnamed reaction (rxn47445): O2 + 2-Oxoglutarate + H+ + (2S)-3-(4-hydroxyphenyl)-2-isocyanopropanoate => H2O + 2 CO2 + Succinate + (E)-4-(2-isocyanovinyl)phenol. EC 1.14.20.10
3. unnamed reaction (rxn41632): (E)-4-(2-isocyanovinyl)phenol + UDP-4-acetamido-4,6-dideoxy-alpha-L-galactose <=> UDP + H+ + N-[(2S,3S,4R,5S,6R)-4,5-dihydroxy-6-{4-[(E)-2-isocyanoethenyl]phenoxy}-2-methyloxan-3-yl]acetamide

The MetaCyc pathway above is rhabduscin biosynthesis.
Classes: Secondary Metabolite Biosynthesis